Possible Homo sapiens genes, matched automatically to the figure's text: NR4A1, SP1, NAF1, JUND, LAYN, SMAD7, TBR1, VEGFA

Caption: Role and molecular mechanism of NR4A1 in the pathogenesis of lung cancer. (A) The role of NR4A1 in lung cancer cell proliferation. The NR4A1/Sp1/p300 complex upregulates survivin; NR4A1 inhibits p53 acetylation, which in turn induces activation of the AMPK/mTORC1 pathway. (B) The role of NR4A1 in lung cancer cell migration and invasion. The NR4A1/Sp1 complex promotes G9A expression; NR4A1 export from the nucleus is induced by phosphorylation of the TGF-β/TGF-β receptor. (C) The role of NR4A1 in immunomodulation. The NR4A1/AP-1 complex decreases tumor cell killing by T cells by reducing IFN-γ and IL-2 secretion. (D) The role of NR4A1 in apoptosis of lung cancer cells. Nuclear export of NR4A1 indirectly induces apoptosis by NR4A1 binding to mitochondrial Bcl-2. (E) The role of NR4A1 in lung cancer cell metabolism. (F) The pro-angiogenic role of NR4A1 in lung cancer cells. VEGF-A binding to VEGF-A receptor 2 upregulates NR4A1 expression and participates in angiogenesis
Paper: Targeting the nuclear orphan receptor NR4A1: a key target in lung cancer progression and therapeutic resistance. Minhan Jin, et al. Front Oncol. 2025 Jul 01;15(NA). PMC12259458, F3
Pathway figure: Role and molecular mechanism of NR4A1 in the pathogenesis of lung cancer
